Text mining of the figure suggests these Homo sapiens genes: KMO, CD4

Caption: Potential beneficial effects of kynurenine 3-monooxygenase (KMO) inhibition on inflammation in patients with Coronavirus 2019 (COVID-19). Administration of a peripheral KMO inhibitor might modulate the immune response in COVID-19 by further increasing levels of l-kynurenine (l-KYN) in the periphery. Increased l-KYN can reduce inflammation by suppressing the proliferation of CD4+ T cells and promoting the differentiation of naïve T cells into immunosuppressive regulatory T cells. Inhibition of kynurenine 3-monooxygenase (KMO) in the periphery could lead to increased levels of l-KYN and kynurenic acid (KYNA) in the central nervous system (CNS) because l-KYN can cross the blood–brain barrier (BBB). Brain-permeable KMO inhibitors might be useful in the treatment of COVID-19 because KMO inhibition in the CNS results in increased levels of KYNA, which is neuroprotective and anti-inflammatory. Brain-permeable KMO inhibitors might also inhibit peripheral KMO, resulting in increased levels of l-KYN and KYNA in the periphery. KMO inhibition in the CNS might reduce the production of cytotoxic kynurenine pathway (KP) metabolites, such as 3-hydroxykynurenine (3-HK), preventing neuronal cell death.
Paper: Inflammation control and improvement of cognitive function in COVID-19 infections: is there a role for kynurenine 3-monooxygenase inhibition?. Mary EW Collier, et al. Drug Discov Today. 2021 Feb 18  PMC7889466, F2
Pathway figure: Beneficial effects of kynurenine 3-monooxygenase (KMO) inhibition on inflammation in patients with Coronavirus 2019 (COVID-19)
